histamine receptor H2
KEGG ortholog K04150
Symbol: HRH2

## Pathways
* Calcium signaling pathway (map04020)
* Neuroactive ligand-receptor interaction (map04080)
* Neuroactive ligand signaling (map04082)
* Gastric acid secretion (map04971)

## Functional classification
* KEGG Orthology (KO) > Brite Hierarchies > Protein families: signaling and cellular processes > G protein-coupled receptors
* G protein-coupled receptors > Rhodopsin family > Biogenic amine > Histamine

## Genes in model organisms
* Homo sapiens (human): HRH2
* Mus musculus (house mouse): Hrh2
* Rattus norvegicus (rat): Hrh2
* Danio rerio (zebrafish): hrh2b, hrh2a

## Cross-references
* GO: 0004969

## References
* Kobayashi T et al. Cloning, RNA expression, and chromosomal location of a mouse histamine H2 receptor gene. Genomics 37:390-4 (1996) PMID:8938453
